Reaction: H2O + 10-Formyltetrahydrofolate <-> Formate + 5,6,7,8-Tetrahydrofolate (SABIO-RK)

Sus scrofa: formyltetrahydrofolate deformylase (EC 3.5.1.10). Source: Identification of 10-formyltetrahydrofolate dehydrogenase-hydrolase as a major folate binding protein in liver cytosol (PMID 3196754).
  - H2O + 10-Formyltetrahydrofolate => Formate + 5,6,7,8-Tetrahydrofolate; tissue liver; rate law Michaelis-Menten; pH 7.7, 30 °C; Km(10-Formyltetrahydrofolate) 4.2e-05 M, concentration(10-Formyltetrahydrofolate) 0 to 7.5e-05 M, Vmax 1.667e-06 to 2.5e-06 katal g^-1